Pathway: N(7)-methylguanine-tRNA biosynthesis
Organism: Chromobacterium violaceum (strain ATCC 12472 / DSM 30191 / JCM 1249 / CCUG 213 / NBRC 12614 / NCIMB 9131 / NCTC 9757 / MK)

Class: tRNA modification

Member: tRNA (guanine-N(7)-)-methyltransferase, gene trmB (CV_3786), UniProt Q7NRJ5, EC 2.1.1.33
  guanosine(46) in tRNA + S-adenosyl-L-methionine = N(7)-methylguanosine(46) in tRNA + S-adenosyl-L-homocysteine [RHEA:42708]
  Evidence for the pathway: by sequence model
